sulfoacetate degradation (MetaCyc pathway; reactions matched in BKMS-react)

- sulfoacetaldehyde dehydrogenase (acylating) (EC 1.2.1.81): 2-sulfoacetaldehyde + CoA + NADP+ = sulfoacetyl-CoA + NADPH + H+
   note: natural substrates
   ids: MetaCyc RXN-11674; BRENDA BR49437
-  (EC 6.2.1): Sulfoacetate + CoA + ATP <=> Sulfoacetyl-CoA + AMP + Diphosphate
   note: natural substrates
   ids: MetaCyc RXN-11673
Gene names in square brackets are Swiss-Prot proteins with that EC number.